Myo-Inositol Restores Tilapia’s Ability Against Infection by Aeromonas sobria in Higher Water Temperature
Myo-Inositol Restores Tilapia’s Ability Against Infection by Aeromonas sobria in Higher Water Temperature. Man-jun Yang, et al. Front Immunol. 2021;12:682724. PMC8462736, F6

Comparative metabolic pathway analysis between the 18°C and 33°C groups. Analysis of the metabolic profiles resulting from tilapias cultured at 18°C and 33°C provides a better insight into the effect of 97 differential abundances of metabolites (p < 0.01). Based on the KEGG compound (http://www.kegg.jp/kegg/compound/), metabolic network pathways in tilapias are further analyzed with iPath2.0 (http://pathways.embl.de/iPath2.cgi). Red line represents increase in the 33°C group; blue line represents decrease in the 33°C group.
